Biological functions of C1-inhibitor
Therapeutic potential of C1-inhibitor in vascular diseases and beyond. Linda Sundler Björkman, et al. Arterioscler Thromb Vasc Biol. 2026 Feb;46(2). PMC12922767, F2

C1-inhibitor functions as an important endogenous negative regulator of (A) the classical and lectin complement pathways, (B) the contact pathway of coagulation and (C) the kallikrein-kinin system, by exerting classical serine protease inhibitor activity. (D) C1-inhibitor also possesses other non-serine protease inhibitor activities including binding to lipopolysaccharide, adhesion molecules and extracellular matrix components. Created with BioRender

Possible Homo sapiens genes, matched automatically to the figure's text: C1R, C1S, C4A, C2, C5, C7, C9, C6
